Cetn1 (MGI:MGI:1347086)
Organism: Mus musculus
Type: Gene Ontology causal activity model

Annotated activities:
- Cetn1 has G-protein beta/gamma-subunit complex binding [direct assay: PMID 15347651]
- Cetn1 has heterotrimeric G-protein binding; occurs in photoreceptor cell [direct assay: PMID 18269917]
- Cetn1 has microtubule binding; occurs in photoreceptor cell [direct assay: PMID 18269917]
- Cetn1 acts causally upstream of or within cellular response to heat [direct assay: PMID 18755693]
Other statements:
- Cetn1 (located in centriole) [sequence orthology: PMID 24421332]
- Cetn1 (located in centrosome) [sequence orthology: PMID 18331714]
- Cetn1 (located in microtubule organizing center (part of embryo)) [direct assay: PMID 22851319]
- Cetn1 (located in photoreceptor connecting cilium) [direct assay: PMID 15347651]